prostaglandin E3 (Homo sapiens): relations recorded in Recon X
The pairs below are inferred automatically from reactions and complexes. Any citations are for those, not for the pair itself.

prostaglandin E3 is produced from prostaglandin H3 [PMID 12234478].
prostaglandin E3 is used to produce prostaglandin H3 [PMID 12234478].